Reaction: reduced coenzyme F420:methanophenazine oxidoreductase
KEGG reaction R11874

## Equation
Reduced coenzyme F420 + Methanophenazine <=> Coenzyme F420 + Dihydromethanophenazine

## Compounds
Coenzyme F420 (C00876, C29H36N5O18P)
Reduced coenzyme F420 (C01080, C29H38N5O18P)
Methanophenazine (C11903, C37H50N2O)
Dihydromethanophenazine (C11904, C37H52N2O)

## Substrate-product pairs
Coenzyme F420 / Reduced coenzyme F420 (RC02628)

## Enzymes
coenzyme F420:methanophenazine dehydrogenase (EC 1.5.98.3)

## Cross-references
RHEA: 54755
